ZNF74: innate immunity interactions
Curated in InnateDB. Organism: Homo sapiens.

ZNF74 interacts with EGR1 (physical association; ZNF74 dna). chromatin immunoprecipitation assay, prostate cancer cell line, PMID 19032775